Organism: Shigella dysenteriae serotype 1 (strain Sd197)

Sub-pathway: 2-hydroxy-3-oxobutyl phosphate from D-ribulose 5-phosphate
Step 1 of 1: 3,4-dihydroxy-2-butanone 4-phosphate synthase, gene ribB (SDY_3226), UniProt Q32BS1, EC 4.1.99.12
  D-ribulose 5-phosphate = (2S)-2-hydroxy-3-oxobutyl phosphate + formate + H(+) [RHEA:18457]
  Cofactors: Mg(2+), Mn(2+)
  Function: Catalyzes the conversion of D-ribulose 5-phosphate to formate and 3,4-dihydroxy-2-butanone 4-phosphate.
  Evidence for the pathway: by sequence model

Sub-pathway: 5-amino-6-(D-ribitylamino)uracil from GTP
Step 1 of 4: GTP cyclohydrolase-2, gene ribA (SDY_1353), UniProt Q32GQ6, EC 3.5.4.25
  GTP + 4 H2O = 2,5-diamino-6-hydroxy-4-(5-phosphoribosylamino)-pyrimidine + formate + 2 phosphate + 3 H(+) [RHEA:23704]
  Cofactors: Zn(2+)
  Function: Catalyzes the conversion of GTP to 2,5-diamino-6-ribosylamino-4(3H)-pyrimidinone 5'-phosphate (DARP), formate and pyrophosphate.
  Evidence for the pathway: by sequence model

Sub-pathway: riboflavin from 2-hydroxy-3-oxobutyl phosphate and 5-amino-6-(D-ribitylamino)uracil
Step 1 of 2: 6,7-dimethyl-8-ribityllumazine synthase, gene ribH (SDY_0319), UniProt Q32JG9, EC 2.5.1.78
  (2S)-2-hydroxy-3-oxobutyl phosphate + 5-amino-6-(D-ribitylamino)uracil = 6,7-dimethyl-8-(1-D-ribityl)lumazine + phosphate + 2 H2O + H(+) [RHEA:26152]
  Evidence for the pathway: by sequence model

Pathway: riboflavin biosynthesis (cofactor biosynthesis) in Shigella dysenteriae serotype 1 (strain Sd197).
